MNXR167703: reaction in the MetaNetX namespace

Reaction: reduced [NADPH--hemoprotein reductase] + (5Z,8Z,11Z,14Z,17Z)-eicosapentaenoate + O2 = oxidized [NADPH--hemoprotein reductase] + 17,18-epoxy-(5Z,8Z,11Z,14Z)-eicosatetraenoate + H2O
Not balanced or not checked.
Compounds:
- reduced [NADPH--hemoprotein reductase] (MNXM1090405; rheaG:11964)
- (5Z,8Z,11Z,14Z,17Z)-eicosapentaenoate (MNXM727959; chebi:58562), C20H29O2, charge -1, SMILES CC/C=C\C/C=C\C/C=C\C/C=C\C/C=C\CCCC(=O)[O-]
- O2 (MNXM735438; chebi:15379), O2, charge 0, SMILES O=O
- oxidized [NADPH--hemoprotein reductase] (MNXM1090406; rheaG:11965)
- 17,18-epoxy-(5Z,8Z,11Z,14Z)-eicosatetraenoate (MNXM1368188; chebi:76633), C20H29O3, charge -1, SMILES CCC1OC1C/C=C\C/C=C\C/C=C\C/C=C\CCCC(=O)[O-]
- H2O (WATER; mnx:WATER), H2O, charge 0, SMILES [H]O[H]

The same reaction in each source database:
- Rhea 39775: (5Z,8Z,11Z,14Z,17Z)-eicosapentaenoate + reduced [NADPH--hemoprotein reductase] + O2 = 17,18-epoxy-(5Z,8Z,11Z,14Z)-eicosatetraenoate + oxidized [NADPH--hemoprotein reductase] + H2O + H(+)
